# The Antimicrobial Pore-forming Pandinin (Pin) Family (TC 1.C.124)

Transporter Classification Database family. Class 1: Channels/Pores; subclass 1.C: Pore-Forming Toxins (Proteins and Peptides). Superfamily: Cecropin Superfamily.

The Antimicrobial Pore-forming Pandinin (Pin) Family

Pandinin 2 (Pin2) is a pore-forming α-helical polycationic peptide from the venom of the African scorpion, Pandinus imperator, with high antimicrobial activity against Gram-positive bacteria but less active against Gram-negative bacteria (Nomura et al. 2004, Belokoneva et al. 2004). However it has strong hemolytic activity against sheep red blood cells. In the chemically synthesized Pin2GVG analog, the GVG motif minimizes its hemolytic activity while maintaining its antimicrobial activity (Velasco-Bolom et al. 2017).

The membrane disruption mechanism of the antimicrobial peptide from the venom of the African scorpion, pandinin 1 (pin1) has been studied, showing that the two α-helical regions move around the central hinge region, which contains Pro19. 31P NMR spectra of lipid membranes in the presence of pin1, at various temperatures, showed that pin1 induces various lipid phase behaviors depending on the acyl chain length and charge of phospholipids. pin1 is located at the membrane-water interface approximately parallel to the bilayer surface. Solid-state NMR results correlated well with the observed biological activity of pin1 in red blood cells and bacteria (Nomura et al. 2005).